References for The Tetratricopeptide Repeat (Tpr1) Family (TC 8.A.13)

Lichtenberg, H., M. Heyer and M. Höfer (1999). Tpr1, a Schizosaccharomyces pombe protein involved in potassium transport. FEBS Lett. 457: 363-368.